Curated chemical-gene interactions, Comparative Toxicogenomics Database
Organism: Sus scrofa

Effects on cell and tissue processes:
- [Ketoconazole results in decreased xenobiotic metabolic process] which results in decreased metabolism of the compound, in Microsomes, Liver (PMID 21447389)

Compound: norverapamil (MeSH C016904)
